Complex: PARD3-PRKCI-PARD6B complex
Organism: Canis lupus familiaris
Source: CORUM 5.0

Subunits:
PARD3
PARD6B
PRKCI